Organism: Homo sapiens
Source: HGNC, mainclass

Members (4):
TSEN15, TSEN2, TSEN34, TSEN54

Category: tRNA-splicing endonuclease subunits